Compound: Castasterone
KEGG compound C15794
Also called: (2alpha,3alpha,5alpha,22R,23R,24S)-2,3,22,23-Tetrahydroxyergostan-6-one

[Properties]
Formula: C28H48O5
Exact mass: 464.3502
Mol weight: 464.68

[Reactions]
6alpha-Hydroxycastasterone + Oxygen + [Reduced NADPH---hemoprotein reductase] <=> Castasterone + 2 H2O + [Oxidized NADPH---hemoprotein reductase] (R07451, EC 1.14.14.179, 1.14.-.-)
Typhasterol + NADPH + H+ + Oxygen <=> Castasterone + NADP+ + H2O (R07470, EC 1.14.-.-)
Castasterone + [Reduced NADPH---hemoprotein reductase] + Oxygen <=> Brassinolide + [Oxidized NADPH---hemoprotein reductase] + 2 H2O (R07471, EC 1.14.14.180, 1.14.-.-)
Castasterone <=> 26-Hydroxycastasterone (R09761, EC 1.14.-.-)
6-Deoxocastasterone + 2 Oxygen + 2 [Reduced NADPH---hemoprotein reductase] <=> Castasterone + 3 H2O + 2 [Oxidized NADPH---hemoprotein reductase] (R10669, EC 1.14.14.179, 1.14.-.-)

[Pathways]
Brassinosteroid biosynthesis (map00905)
Biosynthesis of plant secondary metabolites (map01060)
Metabolic pathways (map01100)
Biosynthesis of secondary metabolites (map01110)

[Modules]
Castasterone biosynthesis, plants, campesterol => castasterone (M00371)

[Classification]
Lipids > ST  Sterol lipids > ST01 Sterols > ST0103 Ergosterols and C24-methyl derivatives
Phytochemical compounds > Terpenoids > Steroids > Ergostane
Secondary metabolites in pathway maps [br08011.html] > Biosynthetic pathways and modules of secondary metabolites

[Cross-references]
CAS: 80736-41-0
PubChem: 47205119
LIPIDMAPS: LMST01030129
KNApSAcK: C00000181
NIKKAJI: J146.604F
